# Evening Complex
Organism: Arabidopsis thaliana
Complex Portal accession: CPX-1291

A transcription factor complex that is regulated by the circadian clock and negatively regulates hypocotyl growth. Represses the expression of the hypocotyl growth proteins PIF4 (Q8W2F3) and PIF5 (Q84LH8) in the early evening by directly binding to their promoter regions. Signals from both the clock and light pathways converge on PIF4 and PIF5 which permits maximal hypocotyl growth at dawn in diurnal conditions.

Gene Ontology: nucleus (GO:0005634); regulation of circadian rhythm (GO:0042752); negative regulation of transcription from RNA polymerase II promoter (GO:0000122); RNA polymerase II transcription factor activity, sequence-specific DNA binding (GO:0000981); transcription regulator complex (GO:0005667)

Components:
1. ELF4 (Protein EARLY FLOWERING 4, UniProt O04211)
2. ELF3 (Protein EARLY FLOWERING 3, UniProt O82804)
3. LUX (Transcription factor LUX, UniProt Q9SNB4)

Evidence: physical interaction evidence used in manual assertion (ECO:0000353); intact:EBI-16415262
References: PMID 21753751, PMID 27594171